beta-klotho
KEGG ortholog K22404
Symbol: KLB

Pathways:
* Thermogenesis (map04714)

Functional classification:
* KEGG Orthology (KO) > Brite Hierarchies > Protein families: signaling and cellular processes > Transporters
* Transporters > Other transporters > Accessory factors involved in transport

Genes in model organisms:
* Homo sapiens (human): KLB
* Mus musculus (house mouse): Klb
* Rattus norvegicus (rat): Klb
* Danio rerio (zebrafish): klb

Cross-references:
* TC: 8.A.49.1.2
* CAZy: GH1

References:
* Lu L et al. Klotho expression in epithelial ovarian cancer and its association with insulin-like growth factors and disease progression. Cancer Invest 26:185-92 (2008) doi:10.1080/07357900701638343
